ascG regulon
Escherichia coli str. K-12 substr. MG1655, Abasy Atlas

Regulator gene: b2714, DNA-binding transcriptional repressor AscG

Repressed targets (5):
- ascB (b2716), 6-phospho-β-glucosidase; cryptic: strong evidence
- ascF (b2715), AscF: strong evidence
- prpR (b0330), PrpR DNA-binding transcriptional dual regulator: strong evidence
- ybiT (b0820), putative ATP-binding component of a transport system: strong evidence
- htpG (b0473), HtpG monomer: strong evidence
